formaldehyde oxidation II (glutathione-dependent)

Source: MetaCyc pathway diagram

Processes:
1. glutathione + formaldehyde => S-(hydroxymethyl)glutathione
   catalysed by: Gfa
2. S-(hydroxymethyl)glutathione + NAD(P)+ => S-formylglutathione + NAD(P)H + H+
   catalysed by: FALDH; FrmA; S-hydroxymethyl-glutathione dehydrogenase/S-nitrosoglutathione dehydrogenase; FlhA; AdhI
3. S-formylglutathione + H2O => glutathione + H+ + formate
   catalysed by: FghA; S-formylglutathione hydrolase (inhibited by Ca2+ [cytoplasm], Hg2+ [cytoplasm], 2,4,6-trinitrobenzene sulfonate [cytoplasm], 5,5'-dithio-bis-2-nitrobenzoate [cytoplasm], glutathione [cytoplasm]); YeiG (inhibited by N-ethylmaleimide, iodoacetate, Cu2+, Zn2+); FrmB (inhibited by N-ethylmaleimide, iodoacetate, Cu2+, Zn2+)

Identifier: PWY-1801
